Relations of Homo sapiens carbamoyl phosphate(2-) in Recon X, through Pathway Commons
These relations were computed from reaction records, so a cited paper may support only one of the underlying steps.

carbamoyl phosphate(2-) is produced from L-glutamine; N-carbamoyl-L-aspartate(2-) [PMID 2565865, 8619816]; ammonium [PMID 175068, 2893372, 3886433, 4347313, 6249820, 7248316 and 3 more]; hydrogencarbonate [PMID 4684686, 6249820, 8619816, 10347186, 12853138].
carbamoyl phosphate(2-) is used to produce ATP(4-) [PMID 175068, 2893372, 3886433, 4347313, 7248316, 15897806]; D-glucopyranose 6-phosphate(2-) [PMID 8384451, 11946414]; L-citrulline [PMID 6372096, 12538786]; N-carbamoyl-L-aspartate(2-) [PMID 2565865, 2995985, 4684686, 8619816]; ammonium [PMID 175068, 2893372, 3886433, 4347313, 7248316, 8384451 and 2 more].
carbamoyl phosphate(2-) reacts with ADP [PMID 175068, 2893372, 3886433, 4347313, 7248316, 15897806]; D-glucopyranose [PMID 8384451, 11946414]; L-aspartate(1-) [PMID 2565865, 2995985, 4684686, 8619816]; hydrogenphosphate [PMID 175068, 2893372, 3886433, 4347313, 7248316, 15897806]; ornithine [PMID 6372096, 12538786].